Tetrachlorodibenzodioxin (part 21 of 41)
Mus musculus, Comparative Toxicogenomics Database, MeSH D013749

- Mercury inhibits the reaction [Tetrachlorodibenzodioxin results in increased expression of and results in increased activity of CYP1A2 protein] (PMID 36245390)
- Mercury promotes the reaction [Tetrachlorodibenzodioxin results in increased expression of CYP1A2 mRNA] (PMID 22579925)
- methylmercuric chloride inhibits the reaction [Tetrachlorodibenzodioxin results in increased expression of CYP1A2 mRNA] (PMID 36245390)
- methylmercuric chloride promotes the reaction [Tetrachlorodibenzodioxin results in increased expression of CYP1A2 mRNA] (PMID 36245390)
- methylmercuric chloride promotes the reaction [Tetrachlorodibenzodioxin results in increased expression of CYP1A2 protein] (PMID 36245390)
- monomethylmonothioarsonic acid promotes the reaction [Tetrachlorodibenzodioxin results in increased expression of CYP1A2 mRNA] (PMID 36893905)
- monomethylmonothioarsonic acid promotes the reaction [Tetrachlorodibenzodioxin results in increased expression of CYP1A2 protein] (PMID 36893905)
- sodium arsenite inhibits the reaction [Tetrachlorodibenzodioxin results in increased expression of CYP1A2 mRNA] (PMID 22535251, 36893905)
- [Tetrachlorodibenzodioxin co-treated with 2,4,5,2',4',5'-hexachlorobiphenyl co-treated with Diethylhexyl Phthalate co-treated with bisphenol A] results in decreased expression of CYP1A2 mRNA (PMID 28433925)
- Tetrachlorodibenzodioxin inhibits the reaction [Butyrates results in increased expression of CYP1A2 mRNA] (PMID 15252868)
- Tetrachlorodibenzodioxin inhibits the reaction [trichostatin A results in increased expression of CYP1A2 mRNA] (PMID 15252868)
- Tetrachlorodibenzodioxin results in increased expression of and results in increased activity of CYP1A2 protein (PMID 23423713, 2512931, 36245390)
- Tetradecanoylphorbol Acetate inhibits the reaction [Tetrachlorodibenzodioxin results in increased expression of CYP1A2 mRNA] (PMID 1313028)
- [TIPARP gene mutant form results in increased susceptibility to Tetrachlorodibenzodioxin] which results in increased expression of CYP1A2 mRNA (PMID 25975270)
- Vanadium inhibits the reaction [Tetrachlorodibenzodioxin results in increased expression of and results in increased activity of CYP1A2 protein] (PMID 23423713)
- Vanadium inhibits the reaction [Tetrachlorodibenzodioxin results in increased expression of CYP1A2 mRNA] (PMID 23423713)
- Vanadium promotes the reaction [Tetrachlorodibenzodioxin results in increased expression of and results in increased activity of CYP1A2 protein] (PMID 23423713)
- Vanadium promotes the reaction [Tetrachlorodibenzodioxin results in increased expression of CYP1A2 mRNA] (PMID 23423713)
- [Dietary Sucrose co-treated with Dietary Fats co-treated with bisphenol A co-treated with Diethylhexyl Phthalate co-treated with Tetrachlorodibenzodioxin co-treated with 2,4,5,2',4',5'-hexachlorobiphenyl] results in decreased expression of CYP1A3 mRNA (PMID 30722647)
- 2-methyl-2H-pyrazole-3-carboxylic acid (2-methyl-4-o-tolylazophenyl)amide inhibits the reaction [Tetrachlorodibenzodioxin results in increased expression of CYP1B1 protein] (PMID 24013123)
- 3'-methoxy-4'-nitroflavone inhibits the reaction [Tetrachlorodibenzodioxin results in increased expression of CYP1B1 mRNA] (PMID 19782052)
- 3'-methoxy-4'-nitroflavone inhibits the reaction [Tetrachlorodibenzodioxin results in increased expression of CYP1B1 protein] (PMID 15050417, 24013123)
- ammonium metavanadate affects the reaction [Tetrachlorodibenzodioxin results in increased expression of CYP1B1 mRNA] (PMID 22611038)
- ammonium metavanadate affects the reaction [Tetrachlorodibenzodioxin results in increased expression of CYP1B1 protein] (PMID 22611038)
- arsenite promotes the reaction [Tetrachlorodibenzodioxin results in increased expression of CYP1B1 protein] (PMID 23369756)
- Butyric Acid promotes the reaction [Tetrachlorodibenzodioxin results in increased expression of CYP1B1 mRNA] (PMID 31621310)
- Calcium deficiency inhibits the reaction [Tetrachlorodibenzodioxin results in increased expression of CYP1B1 mRNA] (PMID 19782052)
- chelerythrine inhibits the reaction [Tetrachlorodibenzodioxin results in increased expression of CYP1B1 mRNA] (PMID 10037446)
- chelerythrine promotes the reaction [Tetradecanoylphorbol Acetate inhibits the reaction [Tetrachlorodibenzodioxin results in increased expression of CYP1B1 mRNA]] (PMID 10037446)
- Dehydroepiandrosterone inhibits the reaction [Tetrachlorodibenzodioxin promotes the reaction [CYP1B1 protein results in increased metabolism of 9,10-Dimethyl-1,2-benzanthracene]] (PMID 10497882)
- Fatty Acids, Omega-3 inhibits the reaction [Tetrachlorodibenzodioxin results in increased expression of CYP1B1 mRNA] (PMID 27492226)
- Mercury affects the reaction [Tetrachlorodibenzodioxin results in increased expression of CYP1B1 mRNA] (PMID 23231920)
- Mercury inhibits the reaction [Tetrachlorodibenzodioxin results in increased expression of CYP1B1 protein] (PMID 22579925)
- Mercury promotes the reaction [Tetrachlorodibenzodioxin results in increased activity of CYP1B1 protein] (PMID 23231920)
- Mercury promotes the reaction [Tetrachlorodibenzodioxin results in increased expression of CYP1B1 mRNA] (PMID 22579925)
- Mercury promotes the reaction [Tetrachlorodibenzodioxin results in increased expression of CYP1B1 protein] (PMID 22579925)
- PER1 protein affects the reaction [Tetrachlorodibenzodioxin results in increased expression of CYP1B1 mRNA] (PMID 19038280)
- PER2 protein affects the reaction [Tetrachlorodibenzodioxin results in increased expression of CYP1B1 mRNA] (PMID 19038280)
- PLA2G4A protein affects the reaction [Tetrachlorodibenzodioxin results in increased expression of CYP1B1 mRNA] (PMID 29043426)
- PRKCB protein inhibits the reaction [Tetrachlorodibenzodioxin promotes the reaction [CYP1B1 protein results in increased metabolism of 9,10-Dimethyl-1,2-benzanthracene]] (PMID 10037446)
- Sodium Acetate promotes the reaction [Tetrachlorodibenzodioxin results in increased expression of CYP1B1 mRNA] (PMID 31621310)
- [Tetrachlorodibenzodioxin co-treated with Dietary Fats] results in increased expression of CYP1B1 mRNA (PMID 20435547)
- Tetrachlorodibenzodioxin promotes the reaction [CYP1B1 protein results in increased metabolism of 9,10-Dimethyl-1,2-benzanthracene] (PMID 10037446, 10497882)
- Tetrachlorodibenzodioxin results in increased expression of and results in increased activity of CYP1B1 protein (PMID 23231920, 23423713, 26042454)
- Tetradecanoylphorbol Acetate inhibits the reaction [Tetrachlorodibenzodioxin promotes the reaction [CYP1B1 protein results in increased metabolism of 9,10-Dimethyl-1,2-benzanthracene]] (PMID 10037446)
- Tetradecanoylphorbol Acetate inhibits the reaction [Tetrachlorodibenzodioxin results in increased expression of CYP1B1 mRNA] (PMID 10037446)
- TIPARP gene mutant form promotes the reaction [Tetrachlorodibenzodioxin results in increased expression of CYP1B1 mRNA] (PMID 25975270, 29873790, 34129049)
- TIPARP gene mutant form promotes the reaction [Tetrachlorodibenzodioxin results in increased expression of CYP1B1 protein] (PMID 25975270)
- [TIPARP gene mutant form results in increased susceptibility to Tetrachlorodibenzodioxin] which results in increased expression of CYP1B1 mRNA (PMID 25975270)
- trimethylarsine oxide promotes the reaction [Tetrachlorodibenzodioxin results in increased expression of and results in increased activity of CYP1B1 protein] (PMID 26042454)
- trimethylarsine oxide promotes the reaction [Tetrachlorodibenzodioxin results in increased expression of CYP1B1 mRNA] (PMID 26042454, 26144063)
- trimethylarsine oxide promotes the reaction [Tetrachlorodibenzodioxin results in increased expression of CYP1B1 protein] (PMID 26144063)
- Vanadium inhibits the reaction [Tetrachlorodibenzodioxin results in increased expression of and results in increased activity of CYP1B1 protein] (PMID 23423713)
- Vanadium inhibits the reaction [Tetrachlorodibenzodioxin results in increased expression of CYP1B1 mRNA] (PMID 23423713)
- Vanadium promotes the reaction [Tetrachlorodibenzodioxin results in increased expression of and results in increased activity of CYP1B1 protein] (PMID 23423713)
- Vanadium promotes the reaction [Tetrachlorodibenzodioxin results in increased expression of CYP1B1 mRNA] (PMID 23423713)
- [Tetrachlorodibenzodioxin co-treated with Ethinyl Estradiol] results in decreased expression of CYP21A1 mRNA (PMID 17942748)
- [Tetrachlorodibenzodioxin co-treated with Ethinyl Estradiol] results in increased expression of CYP24A1 mRNA (PMID 17942748)
- [Tetrachlorodibenzodioxin affects the methylation of CYP26A1 intron] which results in increased expression of CYP26A1 mRNA (PMID 33017471, 33017471)
- [NFE2L2 gene mutant form results in increased susceptibility to Tetrachlorodibenzodioxin] which results in decreased expression of CYP27A1 mRNA (PMID 21846477)
- [Tetrachlorodibenzodioxin co-treated with 2,4,5,2',4',5'-hexachlorobiphenyl co-treated with Diethylhexyl Phthalate co-treated with bisphenol A] results in increased expression of CYP2A4 mRNA (PMID 28433925)
- TIPARP gene mutant form promotes the reaction [Tetrachlorodibenzodioxin results in increased expression of CYP2A4 mRNA] (PMID 34129049)
- [CYP2A5 promoter mutant form results in decreased activity of NFE2L2 protein] which results in decreased susceptibility to Tetrachlorodibenzodioxin (PMID 29788535)
- [Tetrachlorodibenzodioxin co-treated with Ethinyl Estradiol] results in increased expression of CYP2A5 mRNA (PMID 17942748)
- Tetrachlorodibenzodioxin results in increased expression of and results in increased activity of CYP2A5 protein (PMID 15657367)
- benzyloxycarbonylleucyl-leucyl-leucine aldehyde inhibits the reaction [Tetrachlorodibenzodioxin results in increased activity of CYP2B1 protein] (PMID 18835339)
- [bisphenol A co-treated with Diethylhexyl Phthalate co-treated with Tetrachlorodibenzodioxin co-treated with 2,4,5,2',4',5'-hexachlorobiphenyl] affects the expression of CYP2B10 mRNA (PMID 30722647)
- [Dietary Fats co-treated with Dietary Sucrose] affects the reaction [[bisphenol A co-treated with Diethylhexyl Phthalate co-treated with Tetrachlorodibenzodioxin co-treated with 2,4,5,2',4',5'-hexachlorobiphenyl] affects the expression of CYP2B10 mRNA] (PMID 30722647)
- [TIPARP gene mutant form results in increased susceptibility to Tetrachlorodibenzodioxin] which results in decreased expression of CYP2B10 mRNA (PMID 25975270)
- alpha-naphthoflavone inhibits the reaction [Tetrachlorodibenzodioxin results in increased expression of CYP2C11 mRNA] (PMID 18467041)
- [Tetrachlorodibenzodioxin co-treated with 2,4,5,2',4',5'-hexachlorobiphenyl co-treated with Diethylhexyl Phthalate co-treated with bisphenol A] results in decreased expression of CYP2C29 mRNA (PMID 28433925)
- [Tetrachlorodibenzodioxin co-treated with 2,4,5,2',4',5'-hexachlorobiphenyl co-treated with Diethylhexyl Phthalate co-treated with bisphenol A] results in decreased expression of CYP2C54 mRNA (PMID 28433925)
- [Tetrachlorodibenzodioxin co-treated with 2,4,5,2',4',5'-hexachlorobiphenyl co-treated with Diethylhexyl Phthalate co-treated with bisphenol A] results in decreased expression of CYP2C67 mRNA (PMID 28433925)
- [Tetrachlorodibenzodioxin co-treated with 2,4,5,2',4',5'-hexachlorobiphenyl co-treated with Diethylhexyl Phthalate co-treated with bisphenol A] results in decreased expression of CYP2C68 mRNA (PMID 28433925)
- [Tetrachlorodibenzodioxin co-treated with 2,4,5,2',4',5'-hexachlorobiphenyl co-treated with Diethylhexyl Phthalate co-treated with bisphenol A] results in decreased expression of CYP2C70 mRNA (PMID 28433925)
- [Tetrachlorodibenzodioxin co-treated with Ethinyl Estradiol] results in increased expression of CYP2C70 mRNA (PMID 17942748)
- [Tetrachlorodibenzodioxin co-treated with Ethinyl Estradiol] results in increased expression of CYP2D22 mRNA (PMID 17942748)
- [Tetrachlorodibenzodioxin co-treated with Ethinyl Estradiol] results in increased expression of CYP2D26 mRNA (PMID 17942748)
- [Tetrachlorodibenzodioxin co-treated with Ethinyl Estradiol] results in decreased expression of CYP2F2 mRNA (PMID 17942748)
- [TIPARP gene mutant form results in increased susceptibility to Tetrachlorodibenzodioxin] which results in increased expression of CYP2G1 mRNA (PMID 25975270)
- [Tetrachlorodibenzodioxin co-treated with 2,4,5,2',4',5'-hexachlorobiphenyl co-treated with Diethylhexyl Phthalate co-treated with bisphenol A] results in decreased expression of CYP2J5 mRNA (PMID 28433925)
- [Tetrachlorodibenzodioxin co-treated with Ethinyl Estradiol] results in increased expression of CYP2J5 mRNA (PMID 17942748)
- [Tetrachlorodibenzodioxin co-treated with 2,4,5,2',4',5'-hexachlorobiphenyl co-treated with Diethylhexyl Phthalate co-treated with bisphenol A] results in decreased expression of CYP2R1 mRNA (PMID 28433925)
- Dactinomycin inhibits the reaction [Tetrachlorodibenzodioxin results in increased expression of CYP2S1 mRNA] (PMID 17277313)
- [Tetrachlorodibenzodioxin co-treated with Ethinyl Estradiol] results in increased expression of CYP2S1 mRNA (PMID 17942748)
- [Tetrachlorodibenzodioxin co-treated with 2,4,5,2',4',5'-hexachlorobiphenyl co-treated with Diethylhexyl Phthalate co-treated with bisphenol A] results in increased expression of CYP2U1 mRNA (PMID 28433925)
- [Tetrachlorodibenzodioxin co-treated with 2,4,5,2',4',5'-hexachlorobiphenyl co-treated with Diethylhexyl Phthalate co-treated with bisphenol A] results in increased expression of CYP39A1 mRNA (PMID 28433925)
- [bisphenol A co-treated with Diethylhexyl Phthalate co-treated with Tetrachlorodibenzodioxin co-treated with 2,4,5,2',4',5'-hexachlorobiphenyl] results in increased expression of CYP3A11 mRNA (PMID 30722647)
- [Dietary Fats co-treated with Dietary Sucrose] inhibits the reaction [[bisphenol A co-treated with Diethylhexyl Phthalate co-treated with Tetrachlorodibenzodioxin co-treated with 2,4,5,2',4',5'-hexachlorobiphenyl] results in increased expression of CYP3A11 mRNA] (PMID 30722647)
- [Dietary Sucrose co-treated with Dietary Fats co-treated with bisphenol A co-treated with Diethylhexyl Phthalate co-treated with Tetrachlorodibenzodioxin co-treated with 2,4,5,2',4',5'-hexachlorobiphenyl] results in decreased expression of CYP3A11 mRNA (PMID 30722647)
- [Tetrachlorodibenzodioxin co-treated with Ethinyl Estradiol] results in increased expression of CYP3A11 mRNA (PMID 17942748)
- 2,4,5,2',4',5'-hexachlorobiphenyl inhibits the reaction [Tetrachlorodibenzodioxin results in decreased expression of CYP3A13 mRNA] (PMID 21851831)
- Tetrachlorodibenzodioxin inhibits the reaction [2,4,5,2',4',5'-hexachlorobiphenyl results in increased expression of CYP3A13 mRNA] (PMID 21851831)
- [Tetrachlorodibenzodioxin co-treated with 2,4,5,2',4',5'-hexachlorobiphenyl co-treated with Diethylhexyl Phthalate co-treated with bisphenol A] results in increased expression of CYP4A10 mRNA (PMID 28433925)
- [Tetrachlorodibenzodioxin co-treated with 2,4,5,2',4',5'-hexachlorobiphenyl co-treated with Diethylhexyl Phthalate co-treated with bisphenol A] results in increased expression of CYP4A14 mRNA (PMID 28433925)
- [Tetrachlorodibenzodioxin co-treated with bisphenol A co-treated with 2,4,5,2',4',5'-hexachlorobiphenyl co-treated with Diethylhexyl Phthalate] results in increased expression of CYP4A14 mRNA (PMID 23756648)
- [TIPARP gene mutant form results in increased susceptibility to Tetrachlorodibenzodioxin] which results in decreased expression of CYP4A14 mRNA (PMID 25975270)
- [Tetrachlorodibenzodioxin co-treated with 2,4,5,2',4',5'-hexachlorobiphenyl co-treated with Diethylhexyl Phthalate co-treated with bisphenol A] results in increased expression of CYP4A31 mRNA (PMID 28433925)
- [Tetrachlorodibenzodioxin co-treated with 2,4,5,2',4',5'-hexachlorobiphenyl co-treated with Diethylhexyl Phthalate co-treated with bisphenol A] results in increased expression of CYP4A32 mRNA (PMID 28433925)
- [Tetrachlorodibenzodioxin co-treated with Ethinyl Estradiol] results in decreased expression of CYP4B1 mRNA (PMID 17942748)
- [Tetrachlorodibenzodioxin co-treated with Ethinyl Estradiol] results in increased expression of CYP4F13 mRNA (PMID 17942748)
- [Tetrachlorodibenzodioxin co-treated with 2,4,5,2',4',5'-hexachlorobiphenyl co-treated with Diethylhexyl Phthalate co-treated with bisphenol A] results in decreased expression of CYP4F14 mRNA (PMID 28433925)
- [Dietary Sucrose co-treated with Dietary Fats co-treated with bisphenol A co-treated with Diethylhexyl Phthalate co-treated with Tetrachlorodibenzodioxin co-treated with 2,4,5,2',4',5'-hexachlorobiphenyl] results in decreased expression of CYP51 mRNA (PMID 30722647)
- [Tetrachlorodibenzodioxin co-treated with 2,4,5,2',4',5'-hexachlorobiphenyl co-treated with Diethylhexyl Phthalate co-treated with bisphenol A] results in decreased expression of CYP51 mRNA (PMID 28433925)
- [bisphenol A co-treated with Diethylhexyl Phthalate co-treated with Tetrachlorodibenzodioxin co-treated with 2,4,5,2',4',5'-hexachlorobiphenyl] results in increased expression of CYP7A1 mRNA (PMID 30722647)
- [Tetrachlorodibenzodioxin co-treated with 2,4,5,2',4',5'-hexachlorobiphenyl co-treated with Diethylhexyl Phthalate co-treated with bisphenol A] results in increased expression of CYP7A1 mRNA (PMID 28433925)
- [Tetrachlorodibenzodioxin co-treated with bisphenol A co-treated with 2,4,5,2',4',5'-hexachlorobiphenyl co-treated with Diethylhexyl Phthalate co-treated with Dietary Fats] results in increased expression of CYP7A1 mRNA (PMID 23756648)
- Tetrachlorodibenzodioxin promotes the reaction [NFE2L2 gene mutant form results in decreased expression of CYP7B1 mRNA] (PMID 21846477)
- NFE2L2 gene mutant form promotes the reaction [Tetrachlorodibenzodioxin results in decreased expression of CYP8B1 mRNA] (PMID 21846477)
- [TIPARP gene mutant form results in increased susceptibility to Tetrachlorodibenzodioxin] which results in increased expression of CYP8B1 mRNA (PMID 25975270)
- [Tetrachlorodibenzodioxin co-treated with Ethinyl Estradiol] results in decreased expression of CYSLTR2 mRNA (PMID 17942748)
- [Tetrachlorodibenzodioxin affects the methylation of D1PAS1 enhancer] which results in decreased expression of D1PAS1 mRNA (PMID 33017471, 33017471)
- [Tetrachlorodibenzodioxin affects the methylation of DACT2 promoter] which results in decreased expression of DACT2 mRNA (PMID 33017471, 33017471)
- [TIPARP gene mutant form results in increased susceptibility to Tetrachlorodibenzodioxin] which results in increased expression of DAG1 mRNA (PMID 25975270)
- [Tetrachlorodibenzodioxin co-treated with Ethinyl Estradiol] results in increased expression of DAP mRNA (PMID 17942748)
- [Tetrachlorodibenzodioxin co-treated with Ethinyl Estradiol] results in increased expression of DAP3 mRNA (PMID 17942748)
- [TIPARP gene mutant form results in increased susceptibility to Tetrachlorodibenzodioxin] which results in increased expression of DAPK2 mRNA (PMID 25975270)
- [Tetrachlorodibenzodioxin co-treated with Ethinyl Estradiol] results in increased expression of DARS1 mRNA (PMID 17942748)
- [Tetrachlorodibenzodioxin co-treated with Ethinyl Estradiol] results in increased expression of DAXX mRNA (PMID 17942748)
- [Tetrachlorodibenzodioxin co-treated with Ethinyl Estradiol] results in increased expression of DAZAP1 mRNA (PMID 17942748)
- [Tetrachlorodibenzodioxin co-treated with Ethinyl Estradiol] results in increased expression of DBI mRNA (PMID 17942748)
- [Tetrachlorodibenzodioxin co-treated with Ethinyl Estradiol] results in increased expression of DBIL5 mRNA (PMID 17942748)
- [Tetrachlorodibenzodioxin co-treated with Ethinyl Estradiol] results in increased expression of DBN1 mRNA (PMID 17942748)
- [Tetrachlorodibenzodioxin co-treated with Ethinyl Estradiol] results in increased expression of DBP mRNA (PMID 17942748)
- [Tetrachlorodibenzodioxin co-treated with Ethinyl Estradiol] results in increased expression of DCAF5 mRNA (PMID 17942748)
- [Tetrachlorodibenzodioxin co-treated with Ethinyl Estradiol] results in increased expression of DCAF8 mRNA (PMID 17942748)
- [TIPARP gene mutant form results in increased susceptibility to Tetrachlorodibenzodioxin] which results in decreased expression of DCBLD1 mRNA (PMID 25975270)
- [Tetrachlorodibenzodioxin co-treated with Ethinyl Estradiol] results in increased expression of DCLK1 mRNA (PMID 17942748)
- [TIPARP gene mutant form results in increased susceptibility to Tetrachlorodibenzodioxin] which results in increased expression of DCLK3 mRNA (PMID 25975270)
- [Tetrachlorodibenzodioxin co-treated with Ethinyl Estradiol] results in increased expression of DCLRE1A mRNA (PMID 17942748)
- [TIPARP gene mutant form results in increased susceptibility to Tetrachlorodibenzodioxin] which results in increased expression of DCLRE1C mRNA (PMID 25975270)
- [Tetrachlorodibenzodioxin co-treated with Ethinyl Estradiol] results in increased expression of DCPP1 mRNA (PMID 17942748)
- [Tetrachlorodibenzodioxin co-treated with Ethinyl Estradiol] results in increased expression of DCTN4 mRNA (PMID 17942748)
- [Tetrachlorodibenzodioxin co-treated with Ethinyl Estradiol] results in decreased expression of DCTN6 mRNA (PMID 17942748)
- [TIPARP gene mutant form results in increased susceptibility to Tetrachlorodibenzodioxin] which results in increased expression of DCTN6 mRNA (PMID 25975270)
- [TIPARP gene mutant form results in increased susceptibility to Tetrachlorodibenzodioxin] which results in decreased expression of DCUN1D3 mRNA (PMID 25975270)
- [TIPARP gene mutant form results in increased susceptibility to Tetrachlorodibenzodioxin] which results in decreased expression of DDA1 mRNA (PMID 25975270)
- [TIPARP gene mutant form results in increased susceptibility to Tetrachlorodibenzodioxin] which results in increased expression of DDC mRNA (PMID 25975270)
- [Tetrachlorodibenzodioxin co-treated with Ethinyl Estradiol] results in increased expression of DDIT3 mRNA (PMID 17942748)
- [Tetrachlorodibenzodioxin co-treated with Ethinyl Estradiol] results in increased expression of DDIT4 mRNA (PMID 17942748)
- [TIPARP gene mutant form results in increased susceptibility to Tetrachlorodibenzodioxin] which results in increased expression of DDIT4L mRNA (PMID 25975270)
- [Tetrachlorodibenzodioxin co-treated with Ethinyl Estradiol] results in increased expression of DDOST mRNA (PMID 17942748)
- [Tetrachlorodibenzodioxin co-treated with Ethinyl Estradiol] results in increased expression of DDX1 mRNA (PMID 17942748)
- [TIPARP gene mutant form results in increased susceptibility to Tetrachlorodibenzodioxin] which results in decreased expression of DDX19B mRNA (PMID 25975270)
- [Tetrachlorodibenzodioxin co-treated with Ethinyl Estradiol] results in increased expression of DDX20 mRNA (PMID 17942748)
- [Tetrachlorodibenzodioxin co-treated with Ethinyl Estradiol] results in increased expression of DDX24 mRNA (PMID 17942748)
- [Tetrachlorodibenzodioxin co-treated with Ethinyl Estradiol] results in increased expression of DDX25 mRNA (PMID 17942748)
- [Tetrachlorodibenzodioxin co-treated with Ethinyl Estradiol] results in increased expression of DDX39A mRNA (PMID 17942748)
- [Tetrachlorodibenzodioxin co-treated with Ethinyl Estradiol] results in increased expression of DDX39B mRNA (PMID 17942748)
- [Tetrachlorodibenzodioxin co-treated with Ethinyl Estradiol] results in increased expression of DDX3Y mRNA (PMID 17942748)
- [Tetrachlorodibenzodioxin co-treated with Ethinyl Estradiol] results in increased expression of DDX41 mRNA (PMID 17942748)
- [Tetrachlorodibenzodioxin co-treated with Ethinyl Estradiol] results in increased expression of DDX42 mRNA (PMID 17942748)
- [Tetrachlorodibenzodioxin co-treated with Ethinyl Estradiol] results in increased expression of DDX46 mRNA (PMID 17942748)
- [Tetrachlorodibenzodioxin co-treated with Lipopolysaccharides] results in decreased expression of DDX54 mRNA (PMID 21212295)
- [Tetrachlorodibenzodioxin co-treated with Lipopolysaccharides] results in decreased methylation of DDX54 gene (PMID 21212295)
- [Tetrachlorodibenzodioxin co-treated with Ethinyl Estradiol] results in increased expression of DDX56 mRNA (PMID 17942748)
- [Tetrachlorodibenzodioxin co-treated with Ethinyl Estradiol] results in increased expression of DDX6 mRNA (PMID 17942748)
- [Tetrachlorodibenzodioxin co-treated with Ethinyl Estradiol] results in increased expression of DEFA23 mRNA (PMID 17942748)
- [Tetrachlorodibenzodioxin co-treated with Ethinyl Estradiol] results in increased expression of DEFA29 mRNA (PMID 17942748)
- [Tetrachlorodibenzodioxin co-treated with Ethinyl Estradiol] results in increased expression of DEGS1 mRNA (PMID 17942748)
- [Tetrachlorodibenzodioxin co-treated with Ethinyl Estradiol] results in increased expression of DEGS2 mRNA (PMID 17942748)
- [TIPARP gene mutant form results in increased susceptibility to Tetrachlorodibenzodioxin] which results in increased expression of DENND2B mRNA (PMID 25975270)
- [Tetrachlorodibenzodioxin co-treated with Ethinyl Estradiol] results in decreased expression of DEPTOR mRNA (PMID 17942748)
- [TIPARP gene mutant form results in increased susceptibility to Tetrachlorodibenzodioxin] which results in increased expression of DEPTOR mRNA (PMID 25975270)
- [Tetrachlorodibenzodioxin co-treated with Ethinyl Estradiol] results in increased expression of DERL2 mRNA (PMID 17942748)
- [Tetrachlorodibenzodioxin co-treated with Carbon Tetrachloride] results in increased expression of DES mRNA (PMID 27693115)
- 2,4,5,2',4',5'-hexachlorobiphenyl promotes the reaction [Tetrachlorodibenzodioxin results in decreased expression of DEXI mRNA] (PMID 21851831)
- Tetrachlorodibenzodioxin promotes the reaction [2,4,5,2',4',5'-hexachlorobiphenyl results in decreased expression of DEXI mRNA] (PMID 21851831)
- [Dietary Fats co-treated with Tetrachlorodibenzodioxin] results in decreased expression of DGAT1 mRNA (PMID 27713108)
- [Tetrachlorodibenzodioxin co-treated with EGF protein] inhibits the reaction [[Dexamethasone co-treated with Rosiglitazone co-treated with 1-Methyl-3-isobutylxanthine co-treated with INS1 protein] results in increased expression of DGAT1 mRNA] (PMID 16054899)
- [Tetrachlorodibenzodioxin co-treated with EGF protein] results in decreased expression of DGAT1 mRNA (PMID 16054899)
- Tetrachlorodibenzodioxin inhibits the reaction [[Dexamethasone co-treated with Rosiglitazone co-treated with 1-Methyl-3-isobutylxanthine co-treated with INS1 protein] results in increased expression of DGAT1 mRNA] (PMID 16054899)
- [Tetrachlorodibenzodioxin co-treated with bisphenol A co-treated with 2,4,5,2',4',5'-hexachlorobiphenyl co-treated with Diethylhexyl Phthalate] inhibits the reaction [Dietary Fats results in increased expression of DGAT2 mRNA] (PMID 23756648)
- Tetrachlorodibenzodioxin inhibits the reaction [Dietary Fats results in increased expression of DGAT2 mRNA] (PMID 27713108)
- Tetrachlorodibenzodioxin inhibits the reaction [NFE2L2 gene mutant form results in decreased expression of DGAT2 mRNA] (PMID 21846477)
- [Tetrachlorodibenzodioxin co-treated with Ethinyl Estradiol] results in increased expression of DGCR6 mRNA (PMID 17942748)
- [Tetrachlorodibenzodioxin co-treated with Ethinyl Estradiol] results in increased expression of DGUOK mRNA (PMID 17942748)
- [Tetrachlorodibenzodioxin co-treated with 2,4,5,2',4',5'-hexachlorobiphenyl co-treated with Diethylhexyl Phthalate co-treated with bisphenol A] results in decreased expression of DHCR7 mRNA (PMID 28433925)
- [Tetrachlorodibenzodioxin co-treated with Ethinyl Estradiol] results in increased expression of DHCR7 mRNA (PMID 17942748)
- [Tetrachlorodibenzodioxin co-treated with Ethinyl Estradiol] results in increased expression of DHDDS mRNA (PMID 17942748)
- [TIPARP gene mutant form results in increased susceptibility to Tetrachlorodibenzodioxin] which results in increased expression of DHDH mRNA (PMID 25975270)
- [Tetrachlorodibenzodioxin co-treated with Ethinyl Estradiol] results in increased expression of DHFR mRNA (PMID 17942748)
- [Tetrachlorodibenzodioxin co-treated with Ethinyl Estradiol] results in decreased expression of DHODH mRNA (PMID 17942748)
- [Tetrachlorodibenzodioxin co-treated with Ethinyl Estradiol] results in increased expression of DHRS7 mRNA (PMID 17942748)
- [TIPARP gene mutant form results in increased susceptibility to Tetrachlorodibenzodioxin] which results in increased expression of DHRS9 mRNA (PMID 25975270)
- [TIPARP gene mutant form results in increased susceptibility to Tetrachlorodibenzodioxin] which results in increased expression of DHTKD1 mRNA (PMID 25975270)
- [Tetrachlorodibenzodioxin co-treated with Ethinyl Estradiol] results in increased expression of DHX29 mRNA (PMID 17942748)
- [Tetrachlorodibenzodioxin co-treated with Ethinyl Estradiol] results in increased expression of DHX40 mRNA (PMID 17942748)
- [Tetrachlorodibenzodioxin co-treated with Ethinyl Estradiol] results in increased expression of DIAPH3 mRNA (PMID 17942748)
- [Tetrachlorodibenzodioxin co-treated with Ethinyl Estradiol] results in increased expression of DIO2 mRNA (PMID 17942748)
- [TIPARP gene mutant form results in increased susceptibility to Tetrachlorodibenzodioxin] which results in increased expression of DIPK1A mRNA (PMID 25975270)
- [Tetrachlorodibenzodioxin co-treated with Ethinyl Estradiol] results in increased expression of DKK3 mRNA (PMID 17942748)
- [Tetrachlorodibenzodioxin co-treated with Ethinyl Estradiol] results in increased expression of DKKL1 mRNA (PMID 17942748)
- [Tetrachlorodibenzodioxin co-treated with Ethinyl Estradiol] results in decreased expression of DLAT mRNA (PMID 17942748)
